Pathway: D-ribose degradation
Organism: Staphylococcus aureus (strain MRSA252)

Class: Carbohydrate metabolism

Sub-pathway: D-ribose 5-phosphate from beta-D-ribopyranose
Step 1 of 2: D-ribose pyranase, gene rbsD (SAR0267), UniProt Q6GK42, EC 5.4.99.62
  beta-D-ribopyranose = beta-D-ribofuranose [RHEA:25432]
  Location: Cytoplasm
  Evidence for the pathway: by sequence model
